Candidate Homo sapiens genes, from OCR of the figure and alias matching: LIF, STAT3, JAK2, TEF, CDK9

Caption: Figure 4. Interaction between the JAK-STAT pathway and the CLP-1-P-TEFb transcriptional regulatory mechanism. In the absence of hypertrophic signals, STAT3 remains cytoplasmic and CLP-1 inhibits P-TEFb. This keeps RNA pol II in the initiation state and STAT-responsive genes untranscribed. In the presence of hypertrophic signals, STAT3 is activated and STAT3 dimers are mobilized to the nucleus where they bind to cdk9-cyclin T1 complexes (active P-TEFb) and prevent binding by the CLP-1 repressor. The STAT3-P-TEFb complex is then recruited to STAT3 target genes via binding to specific STAT3 binding sites within the proximal promoter of these genes. Recruitment of chromatin modifiers by STAT3 (not shown) opens chromatin to access by RNA pol II, which upon phosphorylation by active cdk9 kinase resumes synthesis of paused, nascent RNA transcripts.
Paper: The JAK-STAT pathway in hypertrophic stress signaling and genomic stress response. Michael A. Wagner, et al. JAKSTAT. 2012 Apr 1;1(2):131-141. PMC3670293, F4
Pathway figure: JAK-STAT pathway in hypertrophic stress signaling and genomic stress response
